Lipoprotein biosynthesis (signal peptide cleavage) in Porphyromonas gingivalis (strain ATCC BAA-308 / W83)

Class: Protein modification

Member: Lipoprotein signal peptidase, gene lspA (PG_1598), UniProt Q7MUD1, EC 3.4.23.36
  Release of signal peptides from bacterial membrane prolipoproteins. Hydrolyzes -Xaa-Yaa-Zaa-|-(S,diacylglyceryl)Cys-, in which Xaa is hydrophobic (preferably Leu), and Yaa (Ala or Ser) and Zaa (Gly or Ala) have small, neutral side chains.
  Location: Cell inner membrane; Multi-pass membrane protein
  Function: This protein specifically catalyzes the removal of signal peptides from prolipoproteins.
  Evidence for the pathway: by sequence model
